A lipid-related gene of Macaca mulatta (LIPID MAPS Proteome Database).

Similarity: Contains 2 C2 domains.
Similarity: Contains C2 domains.
GO function: calcium-dependent phospholipid binding (IEA); calcium ion binding (IEA); transporter activity (IEA)
GO component: plasma membrane (IEA); synaptic vesicle (IEA)
Domains: C2 domain; Synaptotagmin

Together, these records describe SYT2, synaptotagmin II (Macaca mulatta).